Oxoglutarate metabolic process (Mouse)
GO-CAM causal activity model. Organism: Mus musculus.
Gene products: Abat, Adhfe1, D2hgdh, L2hgdh

Activities:
1. (R)-2-hydroxyglutarate dehydrogenase activity, enabled by D2hgdh [mutant phenotype: PMID 36724076]
   (R)-2-hydroxyglutarate(2-) + FAD(3-) => 2-oxoglutarate(2-) + FADH2(2-)
   occurs in: mitochondrial matrix (part of mitochondrion) [PMID 15070399]
   part of: biosynthetic process (primary output 2-oxoglutarate(2-)) [PMID 36724076]
   small-molecule activator (+): cobalt atom [PMID 15070399]; manganese(2+) [PMID 15070399]; zinc(2+) [PMID 15070399]

2. hydroxyacid-oxoacid transhydrogenase activity, enabled by Adhfe1 [direct assay: PMID 16616524]
   4-hydroxybutyrate + 2-oxoglutarate(2-) => (R)-2-hydroxyglutarate(2-) + 4-oxobutanoate
   occurs in: mitochondrial matrix (part of mitochondrion) [PMID 17559793]
   part of: catabolic process (primary input 4-hydroxybutyrate) [PMID 16616524]

3. (S)-2-hydroxyglutarate dehydrogenase activity, enabled by L2hgdh [direct assay: PMID 27510037]
   (R)-2-hydroxyglutarate(2-) + FAD(3-) => 2-oxoglutarate(2-) + FADH2(2-)
   occurs in: mitochondrial inner membrane (part of mitochondrion) [PMID 27510037]
   part of: biosynthetic process (primary output 2-oxoglutarate(2-)) [PMID 27510037]

4. 4-aminobutyrate:2-oxoglutarate transaminase activity, enabled by Abat [mutant phenotype: PMID 36192601]
   2-oxoglutarate(2-) + gamma-aminobutyric acid zwitterion => L-glutamate(1-) + 4-oxobutanoate
   occurs in: mitochondrial matrix (part of mitochondrion) [PMID 34192534]
   part of: GABA shunt [PMID 36192601]